SynGO synapse annotation of RAC3
GO-CAM causal activity model. Organism: Homo sapiens.
Rationale: From Results section: "We first immunoprecipitated endogenous bI-spectrin from cultured cortical neurons and screened for the presence of Rac3 and Rac1. Surprisingly, Rac3 was enriched in immunoprecipitates of bI-spectrin, but Rac1 was absent (3 replicates)(Fig. 8A). We tested the importance of this interaction by co-expressing a dominant negative Rac3 construct together with the ABD of bI-spectrin. Under these conditions, spine head diameters were significantly smaller than in cells expressing the bI-spectrin ABD alone (Fig. 8B,C). Spine head diameters in cells co-expressing the bIspectrin ABD and dominant negative Rac3 or Rac3-DN alone were not significantly different than in cells expressing only GFP, suggesting that Rac3 signaling is required for the effects of the bIspectrin ABD on spines. If so, then this effect should be mimicked by over-expressing wild-type Rac3. Indeed, the size of dendritic spine heads in CA1 pyramidal cells transfected with Rac3 was comparable to spines in cells expressing the ABD of bI-spectrin. Overexpression of Rac3 also resulted in an increase in mEPSC amplitude. The mean amplitude of mEPSCs recorded from neurons expressing Rac3 was not significantly different from those expressing the ABD of bI-spectrin and both were larger than for mEPSCs in untransfected or GFP-transfected cells (Fig. 7B). We conclude that Rac3 can alter dendritic spine structure and function in hippocampal pyramidal cells.". Experimental description: From M&M section: "Organotypic hippocampal slice cultures were prepared with the roller tube method [31]. Briefly, hippocampi were dissected from 5-7 day-old rat pups and cut into 400 um-thick slices with a chopper, under sterile conditions." For overexpression experiments species the human RAC3 sequence is used: "cDNAs encoding wild type and dominant negative Rac 1 and 3 were myc- and HA-tagged constructs from the Guthrie cDNA Resource Center (Rollo, MO)." All the RAC3 HA-tagged sequences found in the Guthrie cDNA Resource Center catalog are human sequences.
Gene products: RAC3

Annotated activities:
1. activity of RAC3 [confocal microscopy, direct assay, immunodetection assay, over expression analysis, patch-clamp recording: PMID 21297961]
   part of: postsynaptic actin cytoskeleton organization (occurs in glutamatergic synapse (part of hippocampal formation)) [PMID 21297961]